Enzyme: Transferred to 2.7.7.89
EC 3.1.4.15
Class: Hydrolases > Acting on ester bonds > Phosphoric-diester hydrolases

Comment
Transferred entry: adenylyl-[glutamateammonia ligase] hydrolase. As it has been shown that the enzyme catalyses a transfer of the adenylyl group to phosphate, the enzyme has been transferred to EC 2.7.7.89, adenylyl-[glutamateammonia ligase] phosphorylase

History
EC 3.1.4.15 created 1972, deleted 2015
